Organism: Acidovorax sp. (strain JS42)

Member: Bifunctional protein FolD, gene folD (Ajs_2128), UniProt A1W7S2, EC 1.5.1.5, 3.5.4.9
  (6R)-5,10-methylene-5,6,7,8-tetrahydrofolate + NADP(+) = (6R)-5,10-methenyltetrahydrofolate + NADPH [RHEA:22812]
  (6R)-5,10-methenyltetrahydrofolate + H2O = (6R)-10-formyltetrahydrofolate + H(+) [RHEA:23700]
  Evidence for the pathway: by sequence model
Member: Serine hydroxymethyltransferase, gene glyA (Ajs_1660), UniProt A1W6H6, EC 2.1.2.1
  (6R)-5,10-methylene-5,6,7,8-tetrahydrofolate + glycine + H2O = (6S)-5,6,7,8-tetrahydrofolate + L-serine [RHEA:15481]
  Cofactors: pyridoxal 5'-phosphate
  Location: Cytoplasm
  Function: Catalyzes the reversible interconversion of serine and glycine with tetrahydrofolate (THF) serving as the one-carbon carrier. This reaction serves as the major source of one-carbon groups required for the biosynthesis of purines, thymidylate, methionine, and other important biomolecules. Also exhibits THF-independent aldolase activity toward beta-hydroxyamino acids, producing glycine and aldehydes, via a retro-aldol mechanism.
  Evidence for the pathway: by sequence model

Pathway: tetrahydrofolate interconversion (one-carbon metabolism) in Acidovorax sp. (strain JS42).
